Pathway figure: Therapeutic application of adipose-derived stromal vascular fraction in myocardial infarction
Paper: Therapeutic application of adipose-derived stromal vascular fraction in myocardial infarction. Ilgiz Gareev, et al. iScience. 2024 May 17;27(5). PMC11088339, F5
Text mining of the figure suggests these Homo sapiens genes: TRAF6, CCL2, CCR2, SMAD2, SMAD3, MTOR

Caption: Schematic illustration of the mechanism of action of the stromal vascular fraction (SVF) through certain receptors and signaling pathways in post-myocardial infarction (post-IM) periodThis illustration demonstrates only some points in the therapeutic effect of SVF on cardiomyocytes, coronary artery endothelial cells and their pericytes, demonstrating the potential regenerative effect, such as activation of angiogenesis, reduction of cell apoptosis, and inflammation. Note: VEGF, vascular endothelial growth factor; VEGFR, vascular endothelial growth factor receptor; Ang2, angiotensin 2; P13K, phosphatidylinositol 3-kinase; mTOR, mammalian target of rapamycin; VE-PTP, vascular endothelial-protein tyrosine phosphatase; TRAF6, TNF receptor associated factor 6; CCL2, C-C motif chemokine ligand 2; CCR2, C-C motif chemokine receptor 2; TNFR, tumor necrosis factor receptor; BKR, β-keto acyl carrier protein (ACP) reductase; TGF-β, transforming growth factor β; PDGFβ, platelet-derived growth factor β; PDGFR, platelet-derived growth factor receptor A
